Curated chemical-gene interactions, Comparative Toxicogenomics Database (part 11 of 12)
Organism: Homo sapiens

- [bisphenol A co-treated with bisphenol F co-treated with the compound] results in increased expression of PPARG protein (PMID 35736896)
- the compound binds to and results in decreased activity of PPARG protein (PMID 27633901, 34186270)
- the compound binds to and results in increased activity of PPARG protein (PMID 27633901, 33049310)
- the compound inhibits the reaction [Rosiglitazone results in increased activity of PPARG protein] (PMID 30138673)
- [the compound co-treated with Fulvestrant] results in increased methylation of PPARGC1A gene (PMID 31601247)
- [the compound co-treated with Fulvestrant] results in decreased methylation of PPP5C gene (PMID 31601247)
- [the compound co-treated with Fulvestrant] results in decreased methylation of PRAP1 gene (PMID 31601247)
- [the compound co-treated with Fulvestrant] results in increased methylation of PRDM16 gene (PMID 31601247)
- [the compound co-treated with Fulvestrant] results in increased methylation of PRDM2 gene (PMID 31601247)
- [the compound co-treated with Fulvestrant] results in decreased methylation of PRDX3 gene (PMID 31601247)
- [the compound co-treated with Fulvestrant] results in decreased methylation of PRKCH gene (PMID 31601247)
- [the compound co-treated with Fulvestrant] results in increased methylation of PRKX gene (PMID 31601247)
- [the compound co-treated with Fulvestrant] results in decreased methylation of PSD3 gene (PMID 31601247)
- [the compound co-treated with Fulvestrant] results in increased methylation of PTCH1 gene (PMID 31601247)
- [the compound co-treated with Fulvestrant] results in increased methylation of PTN gene (PMID 31601247)
- [the compound co-treated with Fulvestrant] results in increased methylation of PTPN1 gene (PMID 31601247)
- [the compound co-treated with Fulvestrant] results in increased methylation of PTPN13 gene (PMID 31601247)
- [the compound co-treated with Fulvestrant] results in increased methylation of PTPRF gene (PMID 31601247)
- [the compound co-treated with Fulvestrant] results in decreased methylation of PTPRN2 gene (PMID 31601247)
- [the compound co-treated with Fulvestrant] results in decreased methylation of PWP2 gene (PMID 31601247)
- [the compound co-treated with Fulvestrant] results in decreased methylation of QTGAL gene (PMID 31601247)
- [the compound co-treated with Fulvestrant] results in decreased methylation of RAB4A gene (PMID 31601247)
- [the compound co-treated with Fulvestrant] results in increased methylation of RALB gene (PMID 31601247)
- 1,3-bis(4-hydroxyphenyl)-4-methyl-5-(4-(2-piperidinylethoxy)phenol)-1H-pyrazole inhibits the reaction [the compound results in increased phosphorylation of RB1 protein] (PMID 30684532)
- Fulvestrant inhibits the reaction [the compound results in increased phosphorylation of RB1 protein] (PMID 30684532)
- palbociclib inhibits the reaction [the compound results in increased phosphorylation of RB1 protein] (PMID 30684532)
- [the compound co-treated with Fulvestrant] results in decreased methylation of RBIS gene (PMID 31601247)
- [the compound co-treated with Fulvestrant] results in increased methylation of RBM47 gene (PMID 31601247)
- [the compound co-treated with Fulvestrant] results in decreased methylation of RCOR2 gene (PMID 31601247)
- [the compound co-treated with Fulvestrant] results in increased methylation of RCVRN gene (PMID 31601247)
- [the compound co-treated with Fulvestrant] results in decreased methylation of RECQL5 gene (PMID 31601247)
- [the compound co-treated with Fulvestrant] results in increased methylation of RERG gene (PMID 31601247)
- [the compound co-treated with Fulvestrant] affects the methylation of RGS12 gene (PMID 31601247)
- [the compound co-treated with Fulvestrant] results in decreased methylation of RNF216 gene (PMID 31601247)
- [the compound co-treated with Fulvestrant] results in decreased methylation of RNPEP gene (PMID 31601247)
- [the compound co-treated with Fulvestrant] results in increased methylation of RORB gene (PMID 31601247)
- [the compound co-treated with Fulvestrant] results in decreased methylation of RPL4 gene (PMID 31601247)
- [the compound co-treated with Fulvestrant] results in decreased methylation of RPS6KA2 gene (PMID 31601247)
- [the compound co-treated with Fulvestrant] results in increased methylation of RPTOR gene (PMID 31601247)
- [the compound co-treated with Fulvestrant] results in decreased methylation of RRAD gene (PMID 31601247)
- [the compound co-treated with Fulvestrant] results in decreased methylation of RSBN1L gene (PMID 31601247)
- [the compound co-treated with Fulvestrant] results in decreased methylation of RSPO2 gene (PMID 31601247)
- [the compound co-treated with Fulvestrant] results in decreased methylation of RTL6 gene (PMID 31601247)
- [the compound co-treated with Fulvestrant] results in decreased methylation of RUNDC3A gene (PMID 31601247)
- [the compound co-treated with Fulvestrant] results in decreased methylation of RUNX1T1 gene (PMID 31601247)
- [the compound co-treated with Fulvestrant] results in decreased methylation of RUNX3 gene (PMID 31601247)
- [the compound co-treated with Fulvestrant] results in increased methylation of SCAF11 gene (PMID 31601247)
- [the compound co-treated with Fulvestrant] results in decreased methylation of SCAND3 gene (PMID 31601247)
- [the compound co-treated with Fulvestrant] results in increased methylation of SCN11A gene (PMID 31601247)
- [the compound co-treated with Fulvestrant] results in increased methylation of SERPINB5 gene (PMID 31601247)
- [the compound co-treated with Fulvestrant] results in decreased methylation of SETBP1 gene (PMID 31601247)
- [the compound co-treated with Fulvestrant] results in decreased methylation of SGMS1 gene (PMID 31601247)
- [the compound co-treated with Fulvestrant] results in decreased methylation of SHISA9 gene (PMID 31601247)
- [the compound co-treated with Fulvestrant] results in increased methylation of SKP1 gene (PMID 31601247)
- the compound promotes the reaction [SLC22A1 protein results in increased uptake of Tetraethylammonium] (PMID 27989701)
- the compound promotes the reaction [SLC22A2 protein results in increased uptake of Tetraethylammonium] (PMID 27989701)
- the compound inhibits the reaction [SLC22A6 protein results in increased uptake of p-Aminohippuric Acid] (PMID 27989701)
- the compound inhibits the reaction [SLC22A8 protein results in increased uptake of estrone sulfate] (PMID 27989701)
- [the compound co-treated with Fulvestrant] results in decreased methylation of SLC24A2 gene (PMID 31601247)
- [the compound co-treated with Fulvestrant] results in increased methylation of SLC35D2 gene (PMID 31601247)
- the compound inhibits the reaction [SLC47A1 protein results in increased uptake of Tetraethylammonium] (PMID 27989701)
- [the compound co-treated with Fulvestrant] results in increased methylation of SLC49A3 gene (PMID 31601247)
- [the compound co-treated with Fulvestrant] results in increased methylation of SLC5A10 gene (PMID 31601247)
- [the compound co-treated with Fulvestrant] results in decreased methylation of SLC60A2 gene (PMID 31601247)
- [the compound co-treated with Fulvestrant] results in decreased methylation of SLC66A3 gene (PMID 31601247)
- [the compound co-treated with Fulvestrant] results in decreased methylation of SLC9A3 gene (PMID 31601247)
- [the compound co-treated with Fulvestrant] results in decreased methylation of SLCO5A1 gene (PMID 31601247)
- [the compound co-treated with Fulvestrant] results in decreased methylation of SMAD7 gene (PMID 31601247)
- [the compound co-treated with Fulvestrant] results in increased methylation of SMARCA5 gene (PMID 31601247)
- [the compound co-treated with Fulvestrant] results in decreased methylation of SMC6 gene (PMID 31601247)
- [the compound co-treated with Fulvestrant] results in increased methylation of SMG9 gene (PMID 31601247)
- [the compound co-treated with Fulvestrant] results in decreased methylation of SMOC2 gene (PMID 31601247)
- [the compound co-treated with Fulvestrant] results in decreased methylation of SMYD3 gene (PMID 31601247)
- [the compound co-treated with Fulvestrant] results in increased methylation of SNCA gene (PMID 31601247)
- [the compound co-treated with Fulvestrant] results in increased methylation of SNN gene (PMID 31601247)
- [the compound co-treated with Fulvestrant] results in decreased methylation of SNX25 gene (PMID 31601247)
- [the compound co-treated with Fulvestrant] results in increased methylation of SNX29 gene (PMID 31601247)
- Acetylcysteine inhibits the reaction [the compound results in decreased expression of SOD1 protein] (PMID 37944787)
- [the compound co-treated with perfluorooctane sulfonic acid] results in decreased expression of SOX2 mRNA (PMID 37834465)
- [the compound co-treated with Fulvestrant] results in decreased methylation of SP3 gene (PMID 31601247)
- [the compound co-treated with Fulvestrant] results in decreased methylation of SPAG16-DT gene (PMID 31601247)
- [the compound co-treated with Fulvestrant] results in decreased methylation of SPATS2 gene (PMID 31601247)
- [the compound co-treated with Fulvestrant] results in decreased methylation of SPEG gene (PMID 31601247)
- [the compound co-treated with Fulvestrant] results in increased methylation of SPIDR gene (PMID 31601247)
- [the compound co-treated with Fulvestrant] results in increased methylation of SPSB1 gene (PMID 31601247)
- [the compound co-treated with Fulvestrant] results in increased methylation of SSBP3 gene (PMID 31601247)
- [the compound co-treated with Fulvestrant] results in increased methylation of STK10 gene (PMID 31601247)
- [the compound co-treated with Fulvestrant] results in increased methylation of STXBP4 gene (PMID 31601247)
- [the compound co-treated with Fulvestrant] results in decreased methylation of SUN1 gene (PMID 31601247)
- [the compound co-treated with Fulvestrant] results in increased methylation of SYCP2L gene (PMID 31601247)
- [the compound co-treated with Fulvestrant] results in increased methylation of SYN1 gene (PMID 31601247)
- [the compound co-treated with Fulvestrant] results in decreased methylation of SYP gene (PMID 31601247)
- [the compound co-treated with Fulvestrant] results in decreased methylation of TAF6 gene (PMID 31601247)
- [the compound co-treated with Fulvestrant] results in decreased methylation of TAGLN3 gene (PMID 31601247)
- [the compound co-treated with Fulvestrant] results in decreased methylation of TDRP gene (PMID 31601247)
- [the compound co-treated with Fulvestrant] results in increased methylation of TEK gene (PMID 31601247)
- [the compound co-treated with perfluorooctane sulfonic acid] results in decreased expression of TET1 mRNA (PMID 37834465)
- [the compound co-treated with perfluorooctanoic acid] results in increased expression of TET1 mRNA (PMID 37834465)
- the compound promotes the reaction [TET2 protein results in increased abundance of 5-hydroxymethylcytosine] (PMID 32105160)
- the compound results in decreased expression of and results in decreased activity of TET2 protein (PMID 37315367)
- TET2 protein inhibits the reaction [the compound results in decreased abundance of 5-hydroxymethylcytosine] (PMID 32105160)
- [bisphenol A co-treated with the compound co-treated with perfluorooctanoic acid co-treated with perfluorooctane sulfonic acid] results in increased expression of TET3 mRNA (PMID 37834465)
- [the compound co-treated with Fulvestrant] results in decreased methylation of TET3 gene (PMID 31601247)
- [the compound co-treated with Fulvestrant] results in increased methylation of TFDP3 gene (PMID 31601247)
- [the compound co-treated with Fulvestrant] results in increased methylation of TFG gene (PMID 31601247)
- Fulvestrant inhibits the reaction [the compound results in increased expression of TGFA mRNA] (PMID 34831106)
- 2-(2-amino-3-methoxyphenyl)-4H-1-benzopyran-4-one inhibits the reaction [the compound results in increased expression of TGFB1 mRNA] (PMID 30292839)
- [the compound co-treated with Fulvestrant] results in decreased methylation of THADA gene (PMID 31601247)
- Fulvestrant inhibits the reaction [the compound results in increased expression of THBS1 mRNA] (PMID 34831106)
- the compound inhibits the reaction [Triiodothyronine binds to THRA protein] (PMID 29146198)
- the compound analog inhibits the reaction [Triiodothyronine binds to THRB protein] (PMID 29409039)
- the compound analog inhibits the reaction [Triiodothyronine results in increased activity of THRB protein] (PMID 29763311)
- the compound inhibits the reaction [Triiodothyronine binds to THRB protein] (PMID 29146198, 29409039)
- the compound inhibits the reaction [Triiodothyronine results in increased activity of THRB protein] (PMID 29763311)
- [the compound co-treated with Fulvestrant] results in decreased methylation of TMEM108 gene (PMID 31601247)
- [the compound co-treated with Fulvestrant] results in decreased methylation of TMEM120B gene (PMID 31601247)
- [the compound co-treated with Fulvestrant] results in increased methylation of TMEM131 gene (PMID 31601247)
- [the compound co-treated with Fulvestrant] results in increased methylation of TMEM156 gene (PMID 31601247)
- [the compound co-treated with Fulvestrant] results in increased methylation of TMEM220-AS1 gene (PMID 31601247)
- [the compound co-treated with Fulvestrant] results in increased methylation of TMEM44-AS1 gene (PMID 31601247)
- [the compound co-treated with Fulvestrant] results in increased methylation of TNFRSF13B gene (PMID 31601247)
- [the compound co-treated with Fulvestrant] results in decreased methylation of TNFRSF18 gene (PMID 31601247)
- [the compound co-treated with Fulvestrant] results in increased methylation of TNFRSF4 gene (PMID 31601247)
- [the compound co-treated with Fulvestrant] results in decreased methylation of TNXB gene (PMID 31601247)
- [the compound co-treated with Fulvestrant] results in decreased methylation of TOMM20 gene (PMID 31601247)
- [the compound co-treated with Fulvestrant] results in increased methylation of TRA2B gene (PMID 31601247)
- [the compound co-treated with Fulvestrant] results in decreased methylation of TRIM10 gene (PMID 31601247)
- the compound affects the reaction [Dexamethasone results in increased expression of TSC22D3 mRNA] (PMID 28916285)
- [the compound co-treated with Fulvestrant] results in decreased methylation of TSPAN18 gene (PMID 31601247)
- [the compound co-treated with Fulvestrant] results in decreased methylation of TTC28 gene (PMID 31601247)
- [the compound co-treated with Fulvestrant] results in increased methylation of UBE2E1 gene (PMID 31601247)
- [the compound co-treated with Fulvestrant] results in increased methylation of UBR3 gene (PMID 31601247)
- [the compound co-treated with Fulvestrant] results in increased methylation of UCHL3 gene (PMID 31601247)
- UGT1A9 protein results in increased glucuronidation of the compound (PMID 25547628)
- UGT2A1 protein results in increased glucuronidation of the compound (PMID 25547628)
- [the compound co-treated with Fulvestrant] results in decreased methylation of UNC5C gene (PMID 31601247)
- [the compound co-treated with Fulvestrant] results in decreased methylation of UNC80 gene (PMID 31601247)
- [the compound co-treated with Fulvestrant] results in decreased methylation of UPF2 gene (PMID 31601247)
- [the compound co-treated with Fulvestrant] results in increased methylation of USP10 gene (PMID 31601247)
- [the compound co-treated with Fulvestrant] results in decreased methylation of VAPA gene (PMID 31601247)
- [the compound co-treated with Fulvestrant] results in increased methylation of VDAC2 gene (PMID 31601247)
- [the compound co-treated with Fulvestrant] results in decreased methylation of VIM gene (PMID 31601247)
- [the compound co-treated with Fulvestrant] results in decreased methylation of VPS18 gene (PMID 31601247)
- [the compound co-treated with Fulvestrant] results in decreased methylation of VWC2 gene (PMID 31601247)
- [the compound co-treated with Fulvestrant] results in decreased methylation of WFS1 gene (PMID 31601247)
- [the compound co-treated with Fulvestrant] results in decreased methylation of YIPF7 gene (PMID 31601247)
- [the compound co-treated with Fulvestrant] results in increased methylation of YTHDF2 gene (PMID 31601247)
- [the compound co-treated with Fulvestrant] results in increased methylation of ZBTB16 gene (PMID 31601247)
- [the compound co-treated with Fulvestrant] results in decreased methylation of ZBTB8A gene (PMID 31601247)
- [the compound co-treated with Fulvestrant] results in increased methylation of ZFAT gene (PMID 31601247)
- [the compound co-treated with Fulvestrant] results in decreased methylation of ZNF224 gene (PMID 31601247)
- [the compound co-treated with Fulvestrant] results in increased methylation of ZNF350 gene (PMID 31601247)
- [the compound co-treated with Fulvestrant] results in decreased methylation of ZNF391 gene (PMID 31601247)
- [the compound co-treated with Fulvestrant] results in increased methylation of ZNF423 gene (PMID 31601247)
- [the compound co-treated with Fulvestrant] results in decreased methylation of ZNF439 gene (PMID 31601247)
- [the compound co-treated with Fulvestrant] results in decreased methylation of ZNF532 gene (PMID 31601247)
- [the compound co-treated with Fulvestrant] results in increased methylation of ZNF569 gene (PMID 31601247)
- [the compound co-treated with Fulvestrant] results in decreased methylation of ZNF582 gene (PMID 31601247)
- [the compound co-treated with Fulvestrant] results in increased methylation of ZNF813 gene (PMID 31601247)
- [the compound co-treated with Fulvestrant] results in decreased methylation of ZPLD1 gene (PMID 31601247)

Effects on cell and tissue processes:
- the compound affects acetate biosynthetic process, in Hep G2 Cells (PMID 31121516)
- the compound affects alanine biosynthetic process, in Hep G2 Cells (PMID 31121516)
- [the compound affects alanine biosynthetic process] which results in increased secretion of Alanine, in Hep G2 Cells (PMID 31121516)
- [the compound affects alanine biosynthetic process] which results in increased secretion of Glycine, in Hep G2 Cells (PMID 31121516)
- the compound affects amino acid biosynthetic process, in Hep G2 Cells (PMID 31121516)
- [the compound affects amino acid biosynthetic process] which results in increased secretion of Alanine, in Hep G2 Cells (PMID 31121516)
- [the compound affects amino acid biosynthetic process] which results in increased secretion of Glycine, in Hep G2 Cells (PMID 31121516)
- 6,7-dihydroxyflavone inhibits the reaction [the compound results in increased apoptotic process], in Neurons, Cell Line, Tumor (PMID 33749030)
- the compound results in increased apoptotic process, in Neurons, Cell Line, Tumor (PMID 33749030)
- the compound results in increased astral microtubule nucleation, in Prostate, Cell Line, Tumor (PMID 27998958)
- the compound results in decreased ATP hydrolysis activity, in Erythrocytes (PMID 29079494)
- the compound results in decreased C-5 methylation of cytosine, in MCF-7 Cells (PMID 32105160)
- [the compound results in decreased C-5 methylation of cytosine] which results in decreased abundance of 5-hydroxymethylcytosine, in MCF-7 Cells (PMID 32105160)
- 4-(6-bromo-1,3-benzodioxol-5-yl)-3a,4,5,9b-3H-cyclopenta(c)quinoline inhibits the reaction [the compound affects calcium ion homeostasis], in Breast, Cell Line, Tumor (PMID 28858478)
- the compound affects calcium ion homeostasis, in Breast, Cell Line, Tumor (PMID 28858478)
- the compound results in increased cAMP biosynthetic process, in Breast, Cell Line, Tumor (PMID 28858478)
- the compound inhibits the reaction [EGF protein results in increased cell-cell fusion], in Trophoblasts, Cells, Cultured (PMID 33605785)
- the compound results in decreased cell-cell junction, in MCF-7 Cells (PMID 28808208)
- [3,4,5,3',4'-pentachlorobiphenyl co-treated with 2,4,5,2',4',5'-hexachlorobiphenyl co-treated with Atrazine co-treated with Niclosamide co-treated with nonachlor co-treated with the compound] inhibits the reaction [EGF protein results in increased cell chemotaxis], in Embryo, Mammalian, Trophoblasts, Cell Line, Transformed (PMID 38185387)
- [3,4,5,3',4'-pentachlorobiphenyl co-treated with 2,4,5,2',4',5'-hexachlorobiphenyl co-treated with Atrazine co-treated with Niclosamide co-treated with nonachlor co-treated with the compound] results in decreased cell chemotaxis, in Embryo, Mammalian, Trophoblasts, Cell Line, Transformed (PMID 38185387)
- the compound results in increased cell chemotaxis, in Prostate, Cell Line, Tumor (PMID 35405288)
- the compound results in increased cell chemotaxis, in Stomach, Lymph Nodes, Cell Line, Tumor (PMID 37224786)
- the compound results in increased cell chemotaxis, in Stomach, Cell Line, Tumor (PMID 37224786)
- Melatonin inhibits the reaction [the compound results in increased cell chemotaxis], in Stomach, Lymph Nodes, Cell Line, Tumor (PMID 37224786)
- Melatonin inhibits the reaction [the compound results in increased cell chemotaxis], in Stomach, Cell Line, Tumor (PMID 37224786)
- the compound results in decreased cell growth, in Placenta, Trophoblasts, Cell Line (PMID 30352284)
- the compound results in increased cell migration, in MCF-7 Cells (PMID 28808208)
- the compound results in increased cell migration, in Endometrium, Cell Line (PMID 37234927)
- the compound results in increased cell migration, in Urinary Bladder, Cell Line, Tumor (PMID 36011004)
- Fulvestrant inhibits the reaction [the compound results in increased cell migration], in MCF-7 Cells (PMID 28808208)
- 1,3-bis(4-hydroxyphenyl)-4-methyl-5-(4-(2-piperidinylethoxy)phenol)-1H-pyrazole inhibits the reaction [the compound results in increased cell population proliferation], in MCF-7 Cells (PMID 30684532)
- [3,4,5,3',4'-pentachlorobiphenyl co-treated with 2,4,5,2',4',5'-hexachlorobiphenyl co-treated with Atrazine co-treated with Niclosamide co-treated with nonachlor co-treated with the compound] affects cell population proliferation, in Embryo, Mammalian, Trophoblasts, Cell Line, Transformed (PMID 38185387)
- [bisphenol A co-treated with the compound co-treated with perfluorooctane sulfonic acid co-treated with perfluorooctanoic acid] results in increased cell population proliferation, in Fetus, Membranes, Mesenchymal Stem Cells, Cells, Cultured (PMID 37834465)
- the compound affects cell population proliferation, in Hep G2 Cells (PMID 25111128)
- the compound affects cell population proliferation, in Mammary Glands, Human, Epithelial Cells (PMID 31945527)
- [the compound co-treated with perfluorooctane sulfonic acid] results in decreased cell population proliferation, in Fetus, Membranes, Mesenchymal Stem Cells, Cells, Cultured (PMID 37834465)
- [the compound co-treated with perfluorooctane sulfonic acid] results in decreased cell population proliferation, in Amniotic Fluid, Stem Cells, Cells, Cultured (PMID 37834465)
- the compound inhibits the reaction [Dihydrotestosterone results in increased cell population proliferation], in Prostate, Cell Line, Tumor (PMID 28916285)
- the compound inhibits the reaction [EGF protein results in increased cell population proliferation], in Breast, Cell Line, Tumor (PMID 33605785)
- the compound results in decreased cell population proliferation, in Placenta, Trophoblasts, Cell Line (PMID 30352284)
- the compound results in increased cell population proliferation, in MCF-7 Cells (PMID 28616630, 28808208, 30684532)
- the compound results in increased cell population proliferation, in Fetus, Membranes, Mesenchymal Stem Cells, Cells, Cultured (PMID 37834465)
- the compound results in increased cell population proliferation, in Amniotic Fluid, Stem Cells, Cells, Cultured (PMID 37834465)
- the compound results in increased cell population proliferation, in Stomach, Lymph Nodes, Cell Line, Tumor (PMID 37224786)
- the compound results in increased cell population proliferation, in Stomach, Cell Line, Tumor (PMID 37224786)
- the compound results in increased cell population proliferation, in Urinary Bladder, Cell Line (PMID 36011004)
- the compound results in increased cell population proliferation, in Urinary Bladder, Cell Line, Tumor (PMID 36011004)
- EGF protein affects the reaction [[3,4,5,3',4'-pentachlorobiphenyl co-treated with 2,4,5,2',4',5'-hexachlorobiphenyl co-treated with Atrazine co-treated with Niclosamide co-treated with nonachlor co-treated with the compound] affects cell population proliferation], in Embryo, Mammalian, Trophoblasts, Cell Line, Transformed (PMID 38185387)
- Fulvestrant inhibits the reaction [the compound results in increased cell population proliferation], in MCF-7 Cells (PMID 28808208, 30684532)
- Melatonin inhibits the reaction [the compound results in increased cell population proliferation], in Stomach, Lymph Nodes, Cell Line, Tumor (PMID 37224786)
- Melatonin inhibits the reaction [the compound results in increased cell population proliferation], in Stomach, Cell Line, Tumor (PMID 37224786)
- palbociclib inhibits the reaction [the compound results in increased cell population proliferation], in MCF-7 Cells (PMID 30684532)
- the compound affects cellular calcium ion homeostasis, in Neurons, Cell Line, Tumor (PMID 34748853)
- [the compound affects cellular calcium ion homeostasis] which results in increased abundance of Calcium, in Neurons, Cell Line, Tumor (PMID 34748853)
- [4-(6-bromo-1,3-benzodioxol-5-yl)-3a,4,5,9b-3H-cyclopenta(c)quinoline co-treated with the compound] results in increased cellular metabolic process, in MCF-7 Cells (PMID 33181973)
- 6,7-dihydroxyflavone inhibits the reaction [the compound results in decreased cellular metabolic process], in Neurons, Cell Line, Tumor (PMID 33749030)
- [the compound co-treated with cylindrospermopsin] results in decreased cellular metabolic process, in Hep G2 Cells (PMID 32244372)
- [the compound co-treated with Fulvestrant] results in increased cellular metabolic process, in MCF-7 Cells (PMID 33181973)
- [the compound co-treated with KDM2A protein] results in increased cellular metabolic process, in MCF-7 Cells (PMID 37315367)
- the compound results in decreased cellular metabolic process, in Embryonic Stem Cells (PMID 31812737)
- the compound results in decreased cellular metabolic process, in Prostate, Fibroblasts, Cell Line (PMID 34474090)
- the compound results in decreased cellular metabolic process, in Neurons, Cell Line, Tumor (PMID 33749030, 34748853)
- the compound results in decreased cellular metabolic process, in Human Umbilical Vein Endothelial Cells (PMID 39793866)
- the compound results in increased cellular metabolic process, in Hep G2 Cells (PMID 32244372)
- the compound results in increased cellular metabolic process, in MCF-7 Cells (PMID 31601247, 33181973, 37315367)
- the compound results in increased cellular metabolic process, in Prostate, Cell Line, Tumor (PMID 35405288)
- the compound results in increased cellular metabolic process, in Endometrium, Cell Line (PMID 37234927)
- the compound results in increased cellular metabolic process, in Stomach, Lymph Nodes, Cell Line, Tumor (PMID 37224786)
- the compound results in increased cellular metabolic process, in Stomach, Cell Line, Tumor (PMID 37224786)
- the compound results in increased cellular metabolic process, in Breast, Cell Line, Tumor (PMID 39736419)
- ESR1 protein affects the reaction [the compound results in increased cellular metabolic process], in MCF-7 Cells (PMID 37315367)
- Fulvestrant inhibits the reaction [the compound results in increased cellular metabolic process], in MCF-7 Cells (PMID 31601247)
- KDM2A protein affects the reaction [ESR1 protein affects the reaction [the compound results in increased cellular metabolic process]], in MCF-7 Cells (PMID 37315367)
- Melatonin inhibits the reaction [the compound results in increased cellular metabolic process], in Stomach, Lymph Nodes, Cell Line, Tumor (PMID 37224786)
- Melatonin inhibits the reaction [the compound results in increased cellular metabolic process], in Stomach, Cell Line, Tumor (PMID 37224786)
- MitoTEMPO inhibits the reaction [the compound results in decreased cellular metabolic process], in Human Umbilical Vein Endothelial Cells (PMID 39793866)

Compound: bisphenol S (MeSH C543008)
